UBI4 (SGD:S000003962)
GO-CAM causal activity model. Organism: Saccharomyces cerevisiae S288C.

Annotated activities:
- UBI4 acts in protein ubiquitination [mutant phenotype: PMID 8035826]
- UBI4 has protein tag activity [direct assay: PMID 3038523]
Other statements:
- UBI4 (located in peroxisome) [direct assay: PMID 22375831]